ammonia oxidation IV (autotrophic ammonia oxidizers) (MetaCyc pathway)

4 reactions in ModelSEED biochemistry, ordered through shared intermediates.

1. 2 Cytochromes-C-Oxidized + Ubiquinols <=> 2 H+ + 2 Cytochromes-C-Reduced + Ubiquinones
  ubiquinol-cytochrome c oxidoreductase, rxn16999; EC 1.10.2.2
2. O2 + NH3 + Donor-H2 <=> H2O + Hydroxylamine + Acceptor
  AMO, rxn19165; EC 1.14.99.39
3. O2 + Hydroxylamine => H2O + Nitrite
  Hydroxylamine:oxygen oxidoreductase, rxn00570; EC 1.7.3.4, 1.7.3.6
4. H2O [inside] + Hydroxylamine [inside] + 4 Cytochromes-C-Oxidized [outside] <=> 4 H+ [inside] + Nitrite [inside] + 4 Cytochromes-C-Reduced [outside]
  hydroxylamine:oxygen oxidoreductase, rxn47502

Classes: Ammonia Oxidation; Chemoautotrophic Energy Metabolism; Nitrogen Compound Metabolism; Anaerobic Respiration; ; Inorganic Nutrient Metabolism; Generation of Precursor Metabolite and Energy; Degradation/Utilization/Assimilation

Contains: ammonia oxidation I (aerobic)